Dimethylallyl diphosphate biosynthesis in Mycobacterium bovis (strain BCG / Pasteur 1173P2)

Class: Isoprenoid biosynthesis

Sub-pathway: dimethylallyl diphosphate from isopentenyl diphosphate
Step 1 of 1: Isopentenyl-diphosphate Delta-isomerase, gene idi (BCG_1784c), UniProt A1KJG2, EC 5.3.3.2
  isopentenyl diphosphate = dimethylallyl diphosphate [RHEA:23284]
  Cofactors: Mg(2+), Mn(2+)
  Location: Cytoplasm
  Evidence for the pathway: by sequence model
